Reaction: PA(16:0/18:1(11Z)) + CoA = 2 H(+) + (11Z)-octadecenoyl-CoA + 1-hexadecanoyl-sn-glycero-3-phosphate
Mass and charge balanced.
Compounds:
- PA(16:0/18:1(11Z)) (MNXM1364307; chebi:89530), C37H71O8P, charge 0, SMILES CCCCCC/C=C\CCCCCCCCCC(=O)O[C@H](COC(=O)CCCCCCCCCCCCCCC)COP(=O)(O)O
- CoA (MNXM727276; chebi:57287), C21H32N7O16P3S, charge -4, SMILES CC(C)(COP(=O)([O-])OP(=O)([O-])OC[C@H]1O[C@@H](N2C=NC3=C2N=CN=C3N)[C@H](O)[C@@H]1OP(=O)([O-])[O-])[C@@H](O)C(=O)NCCC(=O)NCCS
- H(+) (MNXM1; mnx:PROTON), H, charge 1, SMILES [H+]
- (11Z)-octadecenoyl-CoA (MNXM728520; chebi:75121), C39H64N7O17P3S, charge -4, SMILES CCCCCC/C=C\CCCCCCCCCC(=O)SCCNC(=O)CCNC(=O)[C@H](O)C(C)(C)COP(=O)([O-])OP(=O)([O-])OC[C@H]1O[C@@H](N2C=NC3=C2N=CN=C3N)[C@H](O)[C@@H]1OP(=O)([O-])[O-]
- 1-hexadecanoyl-sn-glycero-3-phosphate (MNXM732965; chebi:57518), C19H37O7P, charge -2, SMILES CCCCCCCCCCCCCCCC(=O)OC[C@@H](O)COP(=O)([O-])[O-]

The same reaction in each source database:
- MetaCyc: cis-vaccenoyl-CoA + 1-palmitoyl-sn-glycerol 3-phosphate => 1-palmitoyl-2-cis-vaccenoyl phosphatidate + coenzyme A
- ModelSEED: 1-Palmitoylglycerol 3-phosphate + (Z)-11-octadecenoic acyl-CoA = CoA + 1-palmitoyl-2-(11Z-octadecenoyl)-sn-glycerol-3-phosphate

Names: 1-acylglycerol-3-phosphate O-acyltransferase
EC numbers: 2.3.1.51 (1-acylglycerol-3-phosphate O-acyltransferase)
Source identifiers: MetaCyc RXN-17010, ModelSEED rxn41042
MetaNetX MNXR191925
